Organism: Pseudomonas aeruginosa PAO1
Location: Cytoplasmic Membrane
General function: peptidoglycan turnover
Specific function: lytic transglycosylase activity

Protein: probable transglycolase (PA1171)